# Insulin, isophane (USP)
KEGG drug D04547
Also called: Isophane insulin human (genetical recombination) injectable aqueous suspension (JP18); Isophane insulin (aqueous suspension) (JAN); Humalog PEN (TN)

[Efficacy]
Antidiabetic, Insulin receptor agonist

[Targets]
INSR (CD220)

[Pathways of the targets]
Insulin signaling pathway (hsa04910)

[Interactions]
CYP induction: CYP1A2

[Class]
Antidiabetic agent
DG01636  Insulin preparation
DG01802  Human insulin
Metabolizing enzyme inducer
DG01637  CYP1A2 inducer

[Classification]
USP drug classification > Blood Glucose Regulators > Insulins > Insulin, Intermediate-acting > Isophane Insulin, Human
Therapeutic category of drugs in Japan > 2  Agents affecting individual organs > 24  Hormones > 249  Miscellaneous > 2492  Pancreatic hormones
Drug groups > Antidiabetic agent > DG01636  Insulin preparation > DG01802  Human insulin
Drug groups > Metabolizing enzyme inducer > DG01637  CYP1A2 inducer
Drug classes > Antidiabetic agent > DG01636  Insulin preparation
Target-based classification of drugs > Protein kinases > Receptor tyrosine kinases (RTK) > INSR family > INSR (CD220)
Drugs listed in the Japanese Pharmacopoeia > Chemicals
Drug metabolizing enzymes and transporters [br08309.html] > Drug metabolizing enzymes

[Comment]
Therapeutic category: 2492
Product: D04547<JP>

[Cross-references]
CAS: 53027-39-7
PubChem: 17398129
